Protein lipoylation via endogenous pathway in Haemophilus influenzae (strain PittGG)

Class: Protein modification

Sub-pathway: protein N(6)-(lipoyl)lysine from octanoyl-[acyl-carrier-protein]
Step 1 of 2: Octanoyltransferase, gene lipB (CGSHiGG_02620), UniProt A5UFJ9, EC 2.3.1.181
  octanoyl-[ACP] + L-lysyl-[protein] = N(6)-octanoyl-L-lysyl-[protein] + holo-[ACP] + H(+) [RHEA:17665]
  Location: Cytoplasm
  Function: Catalyzes the transfer of endogenously produced octanoic acid from octanoyl-acyl-carrier-protein onto the lipoyl domains of lipoate-dependent enzymes. Lipoyl-ACP can also act as a substrate although octanoyl-ACP is likely to be the physiological substrate.
  Evidence for the pathway: by sequence model
Step 2 of 2: Lipoyl synthase, gene lipA (CGSHiGG_02615), UniProt A5UFJ8, EC 2.8.1.8
  [[Fe-S] cluster scaffold protein carrying a second [4Fe-4S](2+) cluster] + N(6)-octanoyl-L-lysyl-[protein] + 2 oxidized [2Fe-2S]-[ferredoxin] + 2 S-adenosyl-L-methionine + 4 H(+) = [[Fe-S] cluster scaffold protein] + N(6)-[(R)-dihydrolipoyl]-L-lysyl-[protein] + 4 Fe(3+) + 2 hydrogen sulfide + 2 5'-deoxyadenosine + 2 L-methionine + 2 reduced [2Fe-2S]-[ferredoxin] [RHEA:16585]
  Cofactors: [4Fe-4S] cluster
  Location: Cytoplasm
  Function: Catalyzes the radical-mediated insertion of two sulfur atoms into the C-6 and C-8 positions of the octanoyl moiety bound to the lipoyl domains of lipoate-dependent enzymes, thereby converting the octanoylated domains into lipoylated derivatives.
  Evidence for the pathway: by sequence model
